# RIMS3
Type: protein
Organism: Homo sapiens
Identifier: Q9UJD0
Protein name: Regulating synaptic membrane exocytosis protein 3

Curated causal relations that act on it:
RIMBP2 (RIMS-binding protein 2) down-regulates the activity of RIMS3 by binding.
  Evidence (PMID 11988172; Rattus norvegicus, PC-12 cell): SH3 domains of RBPs interact with RIMs. The enhancement of depolarization-induced secretion in PC12 cells by fusion proteins that suppress the associations of RBPs with RIMs and α1 suggests that RBPs may repress RIMs, either directly or through associated proteins.

RIMBP3 (RIMS-binding protein 3A) down-regulates the activity of RIMS3 by binding.
  Evidence (PMID 11988172; Rattus norvegicus, PC-12 cell): SH3 domains of RBPs interact with RIMs. The enhancement of depolarization-induced secretion in PC12 cells by fusion proteins that suppress the associations of RBPs with RIMs and α1 suggests that RBPs may repress RIMs, either directly or through associated proteins.

RIMBP3B (RIMS-binding protein 3B) down-regulates the activity of RIMS3 by binding.
  Evidence (PMID 11988172; Rattus norvegicus, PC-12 cell): SH3 domains of RBPs interact with RIMs. The enhancement of depolarization-induced secretion in PC12 cells by fusion proteins that suppress the associations of RBPs with RIMs and α1 suggests that RBPs may repress RIMs, either directly or through associated proteins.

RIMBP3C (RIMS-binding protein 3C) down-regulates the activity of RIMS3 by binding.
  Evidence (PMID 11988172; Rattus norvegicus, PC-12 cell): SH3 domains of RBPs interact with RIMs. The enhancement of depolarization-induced secretion in PC12 cells by fusion proteins that suppress the associations of RBPs with RIMs and α1 suggests that RBPs may repress RIMs, either directly or through associated proteins.

TSPOAP1 (Peripheral-type benzodiazepine receptor-associated protein 1) down-regulates the activity of RIMS3 by binding.
  Evidence (PMID 11988172; Rattus norvegicus, PC-12 cell): SH3 domains of RBPs interact with RIMs. The enhancement of depolarization-induced secretion in PC12 cells by fusion proteins that suppress the associations of RBPs with RIMs and α1 suggests that RBPs may repress RIMs, either directly or through associated proteins.